Possible Homo sapiens genes, matched automatically to the figure's text: KITLG, NGF, NGFR, BRAF, AKT3, MTOR, MYC, ASIP, HLA-B, MC1R, GNAS, PRKACA, EZH2, GSK3B, MDM2, ATF4, TP53, BOK, NDRG1, EP300, CREB3L2, TFAP2A

Caption: Pathway analysis of genomic alterations in malignant melanoma. a Oncogenic alterations of MAPK pathway is illustrated by somatic mutations, SCNAs, and transcriptional alterations (from inner box to outer box; see legend). Genomic activation and inactivation are shown in red and blue, respectively. Genomic co-occurrence and mutual exclusivity points to multiple parallel signals within pathway. b MAPK pathway. c PI3K pathway. d WNT and G protein signaling. e Cell cycle, senescence, and apoptotic signaling. Signaling maps of melanoma and melanogenesis highlight predominant oncogenes and tumor suppressors, in red and blue, respectively
Paper: Precision medicine driven by cancer systems biology. Fabian V. Filipp. Cancer Metastasis Rev. 2017;36(1):91-108. PMC5385204, F6
Pathway figure: Genomic alterations in malignant melanoma
